MNXR203085: reaction in the MetaNetX namespace

Reaction: (S)-2-amino-6-oxohexanoate (MNXM1364547) + guanidine (MNXM2828) = 6-hydroxy-L-homoarginine (MNXM1411595)
Mass and charge balanced.
Compounds:
- (S)-2-amino-6-oxohexanoate (MNXM1364547; chebi:58321), C6H11NO3, charge 0, SMILES [NH3+][C@@H](CCCC=O)C(=O)[O-]
- guanidine (MNXM2828; chebi:30087), CH6N3, charge 1, SMILES [H]N([H])C(N([H])[H])=[N+]([H])[H]
- 6-hydroxy-L-homoarginine (MNXM1411595; chebi:231270), C7H17N4O3, charge 1, SMILES NC(=[NH2+])NC(O)CCC[C@H]([NH3+])C(=O)[O-]

The same reaction in each source database:
- Rhea 79843: 6-hydroxy-L-homoarginine = guanidine + (S)-2-amino-6-oxohexanoate
